Curated chemical-gene interactions, Comparative Toxicogenomics Database
Organism: Chlorocebus aethiops

The compound results in increased expression of protein modified form:
- MAP1LC3B (PMID 31852899)

The compound results in decreased expression of protein:
- SQSTM1 (PMID 31852899)

Effects on cell and tissue processes:
- [the compound results in increased expression of MAP1LC3B protein modified form] which results in increased autophagy, in Vero Cells (PMID 31852899)
- the compound results in decreased viral life cycle, in Vero Cells (PMID 31852899)

Compound: ABT-737 (MeSH C501332)
